MARCKS (Homo sapiens): relations recorded in Comparative Toxicogenomics Database
This database curates links between chemicals and genes. Its gene-to-gene pairs are inferred by rule, often only because both genes are linked to the same chemical, so the cited papers may not show a direct effect.

MARCKS has its expression controlled by FGF2 [PMID 37664457]; INS [PMID 28628672]; NAT10 [PMID 35877022].
MARCKS has its state changed by OGA; WNT5A.
MARCKS is affected by (-)-demecolcine [PMID 23649840]; 1-chloro-2,4-dinitrobenzene [PMID 16314067]; 17beta-estradiol [PMID 17404688, 20660070]; 17beta-hydroxy-5alpha-androstan-3-one [PMID 29581250]; 2,3,7,8-tetrachlorodibenzodioxine [PMID 15652763, 19692669, 19933214, 32109520, 33387578]; 3,3',4,4',5-pentachlorobiphenyl [PMID 19692669]; 3-isobutyl-1-methyl-7H-xanthine [PMID 28628672]; 4,4'-sulfonyldiphenol [PMID 34186270]; 5-fluorouracil [PMID 17039268]; 6alpha-methylprednisolone [PMID 19192274]; Arsenic Trioxide [PMID 25419056]; Bisphenol B [PMID 34186270]; CGP 52608 [PMID 28238834]; Copper [PMID 19747488]; FR900359 [PMID 37730182]; N-methyl-4-phenylpyridinium [PMID 24675778]; O-methyleugenol [PMID 32234424]; S-(1,2-dichlorovinyl)-L-cysteine [PMID 33725128, 35811015]; Selenium [PMID 19244175]; Vincristine [PMID 23649840]; Zinc deficiency [PMID 18356318]; aflatoxin B1 [PMID 20106945]; all-trans-retinoic acid [PMID 33167477]; aristolochic acid A [PMID 33212167]; azathioprine [PMID 19192274].
MARCKS is affected by benzo[a]pyrene [PMID 22228805, 27901495, 32234424]; benzo[a]pyrene diol epoxide I [PMID 19150397, 20018196, 20382639]; bisphenol A [PMID 25181051, 28628672, 29718440, 33296240, 34186270, 37567409]; bisphenol F [PMID 34186270]; caffeine [PMID 35688186]; chloropicrin [PMID 26352163]; cobalt dichloride [PMID 19320972]; copper(II) sulfate [PMID 19549813]; coumarin [PMID 35688186]; coumestrol [PMID 19167446]; cyclophosphamide [PMID 17403535]; cyclosporin A [PMID 19770486, 25562108]; deguelin [PMID 33512557]; dexamethasone [PMID 25047013, 28628672]; diethylstilbestrol [PMID 17010207, 36621641]; divanadium pentaoxide [PMID 17459161]; dopamine [PMID 24675778]; doxorubicin [PMID 29803840]; entinostat [PMID 27188386]; enzyme inhibitor [PMID 23301498]; gemcitabine [PMID 9523737, 17039268]; hexadecanoic acid [PMID 28073184]; indometacin [PMID 28628672]; ivermectin [PMID 32959892]; lipopolysaccharide [PMID 18192897, 35811015].
MARCKS is affected by methotrexate [PMID 19192274]; methyl methanesulfonate [PMID 23649840]; methylarsonous acid [PMID 23487506]; methyllycaconitine [PMID 24012499]; methylparaben [PMID 31745603]; nickel atom [PMID 23195993]; nickel sulfate [PMID 16314067]; oxaliplatin [PMID 17762391]; paracetamol [PMID 29067470]; piroxicam [PMID 19192274]; prednisolone [PMID 19192274]; progesterone [PMID 17404688, 20660070, 20726854]; ribonucleotide; rotenone [PMID 36586010]; sarin [PMID 19522546]; silicon dioxide [PMID 25895662]; sodium arsenite [PMID 16507463]; sodium aurothiomalate [PMID 19192274]; sulforaphane [PMID 31838189]; sunitinib [PMID 31533062]; temozolomide [PMID 31758290]; testosterone [PMID 33359661]; testosterone enanthate [PMID 17440010]; triclosan [PMID 30510588]; uranium atom [PMID 15672453].
MARCKS is affected by valproic acid [PMID 23179753, 24849673, 25979313, 27188386, 29154799]; zoledronic acid [PMID 24714768].
MARCKS is in a complex with RORA.